Selenocysteinyl-tRNA(Sec) biosynthesis in Bordetella pertussis (strain Tohama I / ATCC BAA-589 / NCTC 13251)

Class: Aminoacyl-tRNA biosynthesis

Sub-pathway: L-seryl-tRNA(Sec) from L-serine and tRNA(Sec)
Step 1 of 1: Serine--tRNA ligase, gene serS (BP2470), UniProt Q7VW08, EC 6.1.1.11
  tRNA(Ser) + L-serine + ATP = L-seryl-tRNA(Ser) + AMP + diphosphate + H(+) [RHEA:12292]
  tRNA(Sec) + L-serine + ATP = L-seryl-tRNA(Sec) + AMP + diphosphate + H(+) [RHEA:42580]
  Location: Cytoplasm
  Function: Catalyzes the attachment of serine to tRNA(Ser). Is also able to aminoacylate tRNA(Sec) with serine, to form the misacylated tRNA L-seryl-tRNA(Sec), which will be further converted into selenocysteinyl-tRNA(Sec).
  Evidence for the pathway: by sequence model
